# hsa-miR-99b-5p
Organism: Homo sapiens
Identifier: MIMAT0000689

Regulation collected from pathway and interaction resources:
1. BRCA1 (Breast cancer type 1 susceptibility protein) regulates transcription of hsa-miR-99b-5p [TransmiR; PMID 22936386]
2. EGR1 (Early growth response protein 1) regulates transcription of hsa-miR-99b-5p [TransmiR; PMID 20811575]
3. KDM5B (Lysine-specific demethylase 5B) represses transcription of hsa-miR-99b-5p [TransmiR; PMID 21969366]
4. RELA (Transcription factor p65) induces transcription of hsa-miR-99b-5p [TransmiR; PMID 25601191]